desA3 (NADPH-dependent stearoyl-CoA 9-desaturase, P9WNZ3), Mycobacterium tuberculosis H37Rv

Lipid metabolism enzyme curated in SwissLipids (SLP:000001156). Curated reactions: 1.

- 2 H(+) + O2 + octadecanoyl-CoA + 2 reduced [2Fe-2S]-[ferredoxin] => (9Z)-octadecenoyl-CoA + 2 H2O + 2 oxidized [2Fe-2S]-[ferredoxin] [RHEA:63353]